Data on one enzyme class from the literature (BRENDA) (part 4 of 4)
Reaction: ATP + 5'-dephospho-DNA = ADP + 5'-phospho-DNA
Substrates and products in Rhodothermus phage RM378: ATP + 5'-dephospho-DNA -> ADP + 5'-phospho-DNA (acts both on single- and blunt end double-stranded DNA) [Blondal 2005]; ATP + 5'-dephospho-RNA -> ADP + 5'-phospho-RNA [Blondal 2005]; ATP + d(A20) -> ADP + 5'-phospho-d(A20) [Blondal 2005]; ATP + r(A20) -> ADP + 5'-phospho-r(A20) [Blondal 2005]
Metals and ions in Rhodothermus phage RM378: Mg2+ (maximum activity at 0.1 mM) [Blondal 2005]; Mn2+ (maximum activity at 0.01 mM, inhibitory above 0.1 mM) [Blondal 2005]; dovalent metal ion required [Blondal 2005]
Activators (+) in Rhodothermus phage RM378: PEG 6000 (5-15%, 3-4fold increase in activity, inhibitory above) [Blondal 2005]
Inhibitors (-) in Rhodothermus phage RM378: ADP (complete inhibition at 1 mM) [Blondal 2005]; KCl (inhibitory above 10 mM) [Blondal 2005]; Mn2+ (maximum activity at 0.01 mM, inhibitory above 0.1 mM) [Blondal 2005]; NaCl (inhibitory above 10 mM) [Blondal 2005]; PEG 6000 (5-15%, 3-4fold increase in activity, inhibitory above) [Blondal 2005]
KM in Rhodothermus phage RM378: 0.0013 mM for r(A20) (pH 6.0, 65°C) [Blondal 2005]; 0.0015 mM for r(A20) (pH 6.0, 65°C) [Blondal 2005]; 0.02 mM for ATP (pH 6.0, 65°C) [Blondal 2005]
kcat in Rhodothermus phage RM378: 1.9 s-1 for r(A20) (pH 6.0, 65°C) [Blondal 2005]; 2.6 s-1 for r(A20) (pH 6.0, 65°C) [Blondal 2005]
Specific activity in Rhodothermus phage RM378: 2.67 µmol/min/mg (substrate r(A20), pH 6.0, 65°C) [Blondal 2005]; 3.67 µmol/min/mg (substrate d(A20), pH 6.0, 65°C) [Blondal 2005]
pH optimum in Rhodothermus phage RM378: 8.5 [Blondal 2005]
pH range in Rhodothermus phage RM378: 7.5-10 (more than 80% of maximum activity) [Blondal 2005]
Temperature optimum in Rhodothermus phage RM378: 60-70 °C [Blondal 2005]
Thermal stability in Rhodothermus phage RM378: 65 °C (stable up to) [Blondal 2005]; 70 °C (stable for 1 h) [Blondal 2005]
Natural substrates and products in Pyrococcus horikoshii: ATP + 5'-OH DNA <=> ADP + 5'-phospho-DNA [Jain 2009]; ATP + 5'-OH RNA <=> ADP + 5'-phospho-RNA (preference for RNA substrates) [Jain 2009]
Cofactors in Pyrococcus horikoshii: ATP [Jain 2009]
Metals and ions in Pyrococcus horikoshii: Mg2+ [Jain 2009]
KM in Pyrococcus horikoshii: 0.016 mM for 5'-OH DNA [Jain 2009]; 0.021 mM for 5'-phospho-DNA [Jain 2009]
kcat in Pyrococcus horikoshii: 0.00083 s-1 for 5'-phospho-DNA [Jain 2009]; 0.077 s-1 for 5'-OH DNA [Jain 2009]
Variants in Pyrococcus horikoshii: D73A (mutation abolishes activity) [Jain 2009]; K49A (mutation reduces activity to 1% of the wild-type value) [Jain 2009]
Molecular weight in Pyrococcus horikoshii: 41000 Da (determined by SDS-PAGE, tag-free) [Jain 2009]
pH optimum in Pyrococcus horikoshii: 5 (reverse reaction) [Jain 2009]; 6.5 (kinase assay) [Jain 2009]; 7.5 (kinase assay) [Jain 2009]
pH range in Pyrococcus horikoshii: 4.5-9.5 (DNA kinase activity) [Jain 2009]; 4.5-6.5 (RNA kinase activity) [Jain 2009]
Temperature optimum in Pyrococcus horikoshii: 55 °C (kinase assay) [Jain 2009]
Temperature range in Pyrococcus horikoshii: 55-85 °C [Jain 2009]
Cloning in Pyrococcus horikoshii: into the vector pET28-His10Smt3 for expression in Escherichia coli BL21DE3 cells [Jain 2009]
Purification in Pyrococcus horikoshii: on a Ni-NTA-agarose column, the His10Smt3 tag is removed with the Smt3-specific protease Ulp1 [Jain 2009]
Reaction and mechanism in synthetic ribozyme: ATP + 5'-dephospho-DNA = ADP + 5'-phospho-DNA (reaction mechanism) [Lorsch 1995]
Substrates and products in synthetic ribozyme: ATP + synthetic oligonucleotide -> ADP + oligonucleotide 5'-phosphate (substrate 5'-OH-(ribonucleotide)7) [Lorsch 1995]; substrate specificity [Lorsch 1995]; binding constants of the reaction steps [Lorsch 1995]; [gamma-S]ATP + 5'-OH-(ribonucleotide)7 -> [gamma-S]ADP + 5'-phospho-(ribonucleotide)7 (best phosphate donor) [Lorsch 1995]; [gamma-S]ATP + 5'-OH-(ribonucleotide)7 -> [gamma-S]ADP + 5'-phospho-(ribonucleotide)7 (very low activity with [gamma-S]GTP) [Lorsch 1995]
Cofactors in synthetic ribozyme: 4-(3-bromo-8-chloro-6,11-dihydro-5H-benzo[5,6]cyclohepta[1,2-b]pyridin-11-yl)-N1-cyclohexyl-N2-[2-(1H-imidazol-4-yl)ethyl]piperazine-1,2-dicarboxamide (best phosphate-donor) [Lorsch 1995]; ATP [Lorsch 1995]
Metals and ions in synthetic ribozyme: Mg2+ (required) [Lorsch 1995]; Mn2+ [Lorsch 1995]
Inhibitors (-) in synthetic ribozyme: ADP [Lorsch 1995]
Ki in synthetic ribozyme: 3.8 mM for ADP (pH-independent in the range pH 6.0-8.5, 30°C) [Lorsch 1995]
KM in synthetic ribozyme: detailed reaction kinetics, pH- and temperature-in-/dependence [Lorsch 1995]; 3.1 mM for [gamma-S]ATP (pH-independent in the range pH 6.0-8.5, 30°C) [Lorsch 1995]; 3.4 mM for ATP (pH-independent in the range pH 6.0-8.5, 30°C) [Lorsch 1995]
kcat in synthetic ribozyme: 0.00005 s-1 for ATP (pH-independent, 30°C) [Lorsch 1995]; 0.00283 s-1 for [gamma-S]ATP (pH-independent, 30°C) [Lorsch 1995]
Subunits in synthetic ribozyme: secondary structure of the ribozyme [Lorsch 1995]
pH optimum in synthetic ribozyme: detailed reaction kinetics, pH- and temperature-dependence [Lorsch 1995]
Temperature optimum in synthetic ribozyme: detailed reaction kinetics, pH- and temperature-dependence [Lorsch 1995]
Application in synthetic ribozyme: synthesis (construction of a catalytically useful ribozyme) [Lorsch 1995]
Natural substrates and products in Runella slithyformis: ATP + 5'-dephospho-DNA -> ADP + 5'-phospho-DNA [Munir 2017]
Substrates and products in Runella slithyformis: ATP + 5'-CTAGAGCTACAATTGCGACCG-3' -> ADP + 5'-phospho-CTAGAGCTACAATTGCGACCG-3' [Munir 2017]; CTP + 5'-CTAGAGCTACAATTGCGACCG-3' -> CDP + 5'-phospho-CTAGAGCTACAATTGCGACCG-3' [Munir 2017]; dATP + 5'-CTAGAGCTACAATTGCGACCG-3' -> dADP + 5'-phospho-CTAGAGCTACAATTGCGACCG-3' [Munir 2017]; GTP + 5'-CTAGAGCTACAATTGCGACCG-3' -> GDP + 5'-phospho-CTAGAGCTACAATTGCGACCG-3' [Munir 2017]; the enzyme also has RNA 2',3-cyclic phosphodiesterase, DNA 3'-phosphatase and RNA 2'- and 3'-phosphomonoesterase activities [Munir 2017]; UTP + 5'-CTAGAGCTACAATTGCGACCG-3' -> UDP + 5'-phospho-CTAGAGCTACAATTGCGACCG-3' [Munir 2017]
Metals and ions in Runella slithyformis: Mg2+ (dependent on Mg2+, 5 mM used in assay conditions) [Munir 2017]
KM in Runella slithyformis: 0.104 mM for ATP (at pH 8.0 and 37°C) [Munir 2017]
kcat in Runella slithyformis: 0.183 s-1 for ATP (at pH 6.0 and 37°C) [Munir 2017]
Variants in Runella slithyformis: D254A (inactive) [Munir 2017]; H73A (the mutant shows wild type activity) [Munir 2017]; R257A (inactive) [Munir 2017]
Subunits in Runella slithyformis: x * 43000, SDS-PAGE [Munir 2017]
Cloning in Runella slithyformis: expressed in Escherichia coli BL21(DE3) cells [Munir 2017]
Purification in Runella slithyformis: His60 Ni Superflow resin column chromatography [Munir 2017]
Substrates and products in Kostyavirus CJW1: ATP + 3'-CMP -> ADP + pCp [Zhu 2004]; ATP + 5'-dephospho-DNA <=> ADP + 5'-phospho-DNA (37-mer oligodeoxyribonucleotide substrate) [Zhu 2004]
Metals and ions in Kostyavirus CJW1: Co2+ (maximum activity at 0.6-2.5 mM) [Zhu 2004]; Mg2+ (about 60% as efficient as Co2+) [Zhu 2004]; Mn2+ (about 60% as efficient as Co2+) [Zhu 2004]
Inhibitors (-) in Kostyavirus CJW1: Mg2+ (1-2 mM, maximum activity, inhibitory above) [Zhu 2004]
KM in Kostyavirus CJW1: 0.04 mM for ATP (pH 6.5, 37°C) [Zhu 2004]
kcat in Kostyavirus CJW1: 0.0043 s-1 for ATP (pH 6.5, 37°C) [Zhu 2004]; 0.008 s-1 for 3'-CMP (pH 6.5, 37°C) [Zhu 2004]
Variants in Kostyavirus CJW1: D169A (50% of wild-type activity with 37-mer oligodeoxyribonucleotide substrate, no reverse reaction) [Zhu 2004]; K15A (no enzymic activity in kinase reaction, 58% of wild-type activity in 3-phosphates reaction) [Zhu 2004]
Subunits in Kostyavirus CJW1: tetramer (4 * 39000, recombinant protein with His10-tag, calculated, protein is either a stable but asymmetrically shaped homotetramer or a metastable tetramer that is prone to dissociate to a homodimer) [Zhu 2004]
Molecular weight in Kostyavirus CJW1: 39000 Da (4 * 39000, recombinant protein with His10-tag, calculated, protein is either a stable but asymmetrically shaped homotetramer or a metastable tetramer that is prone to dissociate to a homodimer) [Zhu 2004]; 80000-160000 Da (sedimentaion equilibrium analysis) [Zhu 2004]
pH optimum in Kostyavirus CJW1: 5.5-7.5 (3-CMP kinase activit) [Zhu 2004]
pH range in Kostyavirus CJW1: 6 (50% of maximum activity) [Zhu 2004]
Substrates and products in Omegavirus omega: ATP + 3'-CMP -> ADP + pCp [Zhu 2004]; ATP + 5'-dephospho-DNA <=> ADP + 5'-phospho-DNA (37-mer oligodeoxyribonucleotide substrate) [Zhu 2004]
Metals and ions in Omegavirus omega: Mg2+ (1-2 mM, maximum activity, inhibitory above) [Zhu 2004]; Mn2+ (half as effective as Mg2+) [Zhu 2004]; divalent metal ion required [Zhu 2004]
Inhibitors (-) in Omegavirus omega: Mg2+ (1-2 mM, maximum activity, inhibitory above) [Zhu 2004]
KM in Omegavirus omega: 0.007 mM for ATP (pH 6.5, 37°C) [Zhu 2004]
kcat in Omegavirus omega: 0.2 s-1 for ATP (pH 6.5, 37°C) [Zhu 2004]; 1.6 s-1 for 3'-CMP (pH 6.5, 37°C) [Zhu 2004]
Variants in Omegavirus omega: D175A (60% of wild-type activity with 37-mer oligodeoxyribonucleotide substrate, 68% of wild-type activity with CMP substrate) [Zhu 2004]; K16A (no enzymic activity) [Zhu 2004]
Subunits in Omegavirus omega: tetramer (4 * 40000, recombinant protein with His10-tag, SDS-PAGE, protein is either a stable but asymmetrically shaped homotetramer or a metastable tetramer that is prone to dissociate to a homodimer) [Zhu 2004]
Molecular weight in Omegavirus omega: 40000 Da (4 * 40000, recombinant protein with His10-tag, SDS-PAGE, protein is either a stable but asymmetrically shaped homotetramer or a metastable tetramer that is prone to dissociate to a homodimer) [Zhu 2004]; 80000-160000 Da (sedimentation equilibrium analysis) [Zhu 2004]
pH optimum in Omegavirus omega: 8.5-9.5 [Zhu 2004]
pH range in Omegavirus omega: 6 (50% of maximum activity) [Zhu 2004]
Substrates and products in Mesocricetus auratus: ATP + 5'-dephospho-DNA -> ADP + 5'-phospho-DNA [Maunders 1993]; ATP + 5'-dephospho-RNA -> ADP + 5'-phospho-RNA (no activity) [Maunders 1993]; CTP + 5'-dephospho-DNA -> CDP + 5'-phospho-DNA [Maunders 1993]; GTP + 5'-dephospho-DNA -> GDP + 5'-phospho-DNA [Maunders 1993]
Cofactors in Mesocricetus auratus: ATP (dependent on) [Maunders 1993]; CDP [Maunders 1993]; CTP [Maunders 1993]; GDP [Maunders 1993]; GTP [Maunders 1993]
Activators (+) in Mesocricetus auratus: polyamines (stimulate) [Maunders 1993]
Source tissue in Mesocricetus auratus: cell culture (chinese hamster lung cells) [Maunders 1993]; liver [Maunders 1993]; lung [Maunders 1993]
Thermal stability in Mesocricetus auratus: 25 °C (marked temperature lability in absence of substrate) [Maunders 1993]
Substrates and products in unidentified baculovirus: ATP + 5'-dephospho-DNA -> ADP + 5'-phospho-DNA [Martins 2004]; ATP + 5'-dephospho-RNA -> ADP + 5'-phospho-RNA [Martins 2004]; GTP + 5'-dephospho-DNA -> GDP + 5'-phospho-DNA [Martins 2004]
Metals and ions in unidentified baculovirus: Mg2+ (1.25-5 mM) [Martins 2004]; Mn2+ (1.25-5 mM) [Martins 2004]
KM in unidentified baculovirus: 0.6 mM for ATP (pH 5.0, 30°C) [Martins 2004]
kcat in unidentified baculovirus: 0.023 s-1 for ATP (pH 5.0, 30°C) [Martins 2004]
Variants in unidentified baculovirus: expression of wild-type C-terminal kinase domain, amino acids 394-694 with His10-tag gives a 38 kDa protein with enzymic activity. Mutant K407A of the domain has no enzymic activity. Mutation D560A has no effect [Martins 2004]
Subunits in unidentified baculovirus: x * 80000, recombinant protein with His10-tag, SDS-PAGE [Martins 2004]; three enzymic activities are organized on the polypeptide in modular fashion with an autonomous N-terminal RNA-specific ligase domain, and a C-terminal kinase-phosphatase domain [Martins 2004]
Molecular weight in unidentified baculovirus: 80000 Da (x * 80000, recombinant protein with His10-tag, SDS-PAGE) [Martins 2004]
pH range in unidentified baculovirus: 4 (50% of maximum activity) [Martins 2004]; 4.5-7 [Martins 2004]
Substrates and products in Caenorhabditis elegans: ATP + 5'-dephospho-GAAAA-RNA -> ADP + 5'-phospho-GAAAA-RNA [Dikfidan 2014]; ATP + 5'-dephospho-GC-RNA -> ADP + 5'-phospho-GC-RNA [Dikfidan 2014]; the enzyme displays no significant activity on mononucleotides [Dikfidan 2014]
KM in Caenorhabditis elegans: 0.099 mM for 5'-dephospho-GAAAA-RNA (pH and temperature not specified in the publication) [Dikfidan 2014]; 0.109 mM for 5'-dephospho-GC-RNA (pH and temperature not specified in the publication) [Dikfidan 2014]; 0.259 mM for ATP (pH and temperature not specified in the publication) [Dikfidan 2014]
kcat in Caenorhabditis elegans: 2.6 s-1 for 5'-dephospho-GAAAA-RNA (pH and temperature not specified in the publication) [Dikfidan 2014]; 2.9 s-1 for ATP (pH and temperature not specified in the publication) [Dikfidan 2014]; 2.9 s-1 for 5'-dephospho-GC-RNA (pH and temperature not specified in the publication) [Dikfidan 2014]
Crystal structure in Caenorhabditis elegans: in complex with the nonhydrolysable ATP analog adenosine 5'-(beta,gamma-imido)triphosphate, sparse matrix sampling, using 100 mM Na2HPO4/KH2PO4 (pH 5.0-6.0), 200 mM NaCl, 15 mM MgCl2, 90 mM sarcosine, and 25% (w/v) polyethylene glycol 1000 [Dikfidan 2014]
Cloning in Caenorhabditis elegans: expressed in Escherichia coli BL21(DE3)-RIL cells [Dikfidan 2014]
Natural substrates and products in Schizosaccharomyces pombe: ATP + 5'-dephospho-DNA <=> ADP + 5'-phospho-DNA [Freschauf 2009]
Cofactors in Schizosaccharomyces pombe: ATP [Freschauf 2009, Weinfeld 2011]
Metals and ions in Schizosaccharomyces pombe: Mg2+ [Freschauf 2009]
Inhibitors (-) in Schizosaccharomyces pombe: 2-(1-hydroxyundecyl)-1-(4-nitrophenylamino)-6-phenyl-6,7a-dihydro-1H-pyrrolo[3,4-b]pyridine-5,7(2H,4aH)-dione (A12B4C3) [Freschauf 2009]
Function in Schizosaccharomyces pombe: malfunction (Pnk1 deletion in fission yeast renders cells sensitive to camptothecin) [Weinfeld 2011]; physiological function (polynucleotide kinase/phosphatase is an essential enzyme for the repair of damaged DNA termini. PNKP possesses both 5'-kinase and 3'-phosphatase activities that are frequently required for processing of single- and double-strand break termini) [Weinfeld 2011]
pH optimum in Schizosaccharomyces pombe: 7.4 (activity assay) [Freschauf 2009]
Temperature optimum in Schizosaccharomyces pombe: 37 °C (activity assay) [Freschauf 2009]
Natural substrates and products in Saccharomyces cerevisiae: ATP + 5'-dephospho-RNA -> ADP + 5'-phospho-RNA [Castle 2013]
Substrates and products in Saccharomyces cerevisiae: protein Las1 interacts with the Grc3 polynucleotide kinase [Castle 2013]
Function in Saccharomyces cerevisiae: malfunction (polynucleotide kinase Grc3 depletion results in rRNA processing defects) [Castle 2013]; metabolism (the enzyme is required for 60S ribosomal particles synthesis) [Castle 2013]
Natural substrates and products in Enterobacteria phage T6: ATP + 5'-dephospho-DNA -> ADP + 5'-phospho-DNA [Maunders 1993]
Substrates and products in Enterobacteria phage T6: ATP + 5'-dephospho-RNA -> ADP + 5'-phospho-RNA [Maunders 1993]
Cofactors in Enterobacteria phage T6: ATP (dependent on) [Maunders 1993]
Activators (+) in Enterobacteria phage T6: polyamines (stimulate) [Maunders 1993]
Thermal stability in Enterobacteria phage T6: 25 °C (marked temperature lability in absence of substrate) [Maunders 1993]
Natural substrates and products in Mammalia: ATP + 5'-dephospho-DNA -> ADP + 5'-phospho-DNA (involved in repair of chromosomal DNA strand breaks that arise continously, but at low frequency, and are potentially lethal) [Caldecott 2002]; enzyme interacts with XRCC1, a scaffold protein that helps recruit repair enzymes at sites of single-strand breakage [Caldecott 2002]
Substrates and products in Mammalia: ATP + 5'-dephospho-DNA -> ADP + 5'-phospho-DNA (preference for recessed termini within duplex DNA) [Caldecott 2002]; ATP + 5'-dephospho-DNA -> ADP + 5'-phospho-DNA (no preference for overhanging 5'-ends) [Caldecott 2002]
Subunits in Mammalia: monomer [Caldecott 2002]
Natural substrates and products in Runella slithyformis ATCC 49304: ATP + 5'-dephospho-DNA -> ADP + 5'-phospho-DNA [Munir 2017]
Substrates and products in Runella slithyformis ATCC 49304: ATP + 5'-CTAGAGCTACAATTGCGACCG-3' -> ADP + 5'-phospho-CTAGAGCTACAATTGCGACCG-3' [Munir 2017]; CTP + 5'-CTAGAGCTACAATTGCGACCG-3' -> CDP + 5'-phospho-CTAGAGCTACAATTGCGACCG-3' [Munir 2017]; dATP + 5'-CTAGAGCTACAATTGCGACCG-3' -> dADP + 5'-phospho-CTAGAGCTACAATTGCGACCG-3' [Munir 2017]; the enzyme also has RNA 2',3-cyclic phosphodiesterase, DNA 3'-phosphatase and RNA 2'- and 3'-phosphomonoesterase activities [Munir 2017]
Natural substrates and products in Tequatrovirus T4 K10: ATP + 5'-dephospho-DNA -> ADP + 5'-phospho-DNA [Strazdaite-Zieliene 2014]; ATP + 5'-dephospho-RNA -> ADP + 5'-phospho-RNA [Strazdaite-Zieliene 2014]; the enzyme catalyzes both, the phosphorylation of 5-hydroxyl termini and the hydrolysis of 3-phosphomonoesters and 2,3-cyclic phosphodiesters of polynucleotides [Strazdaite-Zieliene 2014]
Natural substrates and products in Acetivibrio thermocellus DSM 1237: ATP + 5'-dephospho-DNA -> ADP + 5'-phospho-DNA (the enzyme makes hydrogen bonds to the ribose 2'-hydroxyls of the 5'-terminal nucleoside, via Gln51, and the penultimate nucleoside, via Gln83) [Das 2014]

Enzyme: EC 2.7.1.78: polynucleotide 5'-hydroxyl-kinase.
Protein in Rhodothermus phage RM378: infecting Rhodothermus marinus, bifunctional enzyme with 5-kinase domain and 3-phosphohydrolase domain [Blondal 2005]
Protein in Pyrococcus horikoshii: MJ0516 (Q57936) [Jain 2009]
Names used in Pyrococcus horikoshii: 5'-OH polynucleotide kinase [Jain 2009]; Clp1-like protein [Jain 2009]; PhoClp1 [Jain 2009]; polynucleotide kinase [Jain 2009]
Protein in synthetic ribozyme: class I polynucleotide kinase [Lorsch 1995]
Protein in Runella slithyformis: studied in [Munir 2017]
Names used in Runella slithyformis: 5'-OH polynucleotide kinase [Munir 2017]; HD-Pnk (the enzyme consists of an N-terminal 2',3'-phosphoesterase module of the HD domain family fused to a C-terminal polynucleotide kinase module) [Munir 2017]; polynucleotide kinase [Munir 2017]
Protein in Kostyavirus CJW1: expression in Escherichia coli with His10-tag [Zhu 2004]
Protein in Omegavirus omega: expression in Escherichia coli with His10-tag [Zhu 2004]
Protein in Mesocricetus auratus: chinese hamster lung cells [Maunders 1993]
Protein in unidentified baculovirus: trifunctional enzyme with RNA ligase, polynucleotide 5'-kinase, and polynucleotide 3'-phosphatase activities [Martins 2004]
Names used in unidentified baculovirus: Rnl1 [Martins 2004]
Protein in Caenorhabditis elegans: clpf-1 (P52874) [Dikfidan 2014]
Names used in Caenorhabditis elegans: CLP1 [Dikfidan 2014]; RNA-specific polynucleotide kinase [Dikfidan 2014]; RPNK [Dikfidan 2014]
Protein in Schizosaccharomyces pombe: studied in [Freschauf 2009, Weinfeld 2011]
Names used in Schizosaccharomyces pombe: PNKP [Freschauf 2009]; polynucleotide kinase/phosphatase [Freschauf 2009, Weinfeld 2011]; Pnk1 [Weinfeld 2011]
Protein in Saccharomyces cerevisiae: studied in [Castle 2013]
Names used in Saccharomyces cerevisiae: Grc3 [Castle 2013]; polynucleotide kinase [Castle 2013]
Protein in Enterobacteria phage T6: studied in [Maunders 1993]
Protein in Mammalia: studied in [Caldecott 2002]
Protein in Runella slithyformis ATCC 49304: studied in [Munir 2017]
Protein in Tequatrovirus T4 K10: studied in [Strazdaite-Zieliene 2014]
Protein in Acetivibrio thermocellus DSM 1237: Cthe_2768 (A3DJ38) [Das 2014]
Protein in no activity in Escherichia coli: studied in [Maunders 1993]
Protein in no activity in bacteriophage T1 / no activity in bacteriophage T5: studied in [Novogrodsky 1966a]

References:
[Maunders 1993] Maunders, M.J. Polynucleotide kinase (EC 2.7.1.78) (1993), Methods Mol. Biol., 16, 343-357.
[Novogrodsky 1966a] Novogrodsky, A.; Hurwitz, J. The enzymatic phosphorylation of ribonucleic acid and deoxyribonucleic acid. I. Phosphorylation at 5-hydroxyl termini (1966), J. Biol. Chem., 241, 2923-2932.
[Lorsch 1995] Lorsch, J.R.; Szostak, J.W. Kinetic and thermodynamic characterization of the reaction catalyzed by a polynucleotide kinase ribozyme (1995), Biochemistry, 34, 15315-15327.
[Caldecott 2002] Caldecott, K.W. Polynucleotide kinase. A versatile molecule makes a clean break (2002), Structure, 10, 1151-1152.
[Zhu 2004] Zhu, H.; Yin, S.; Shuman, S. Characterization of polynucleotide kinase/phosphatase enzymes from Mycobacteriophages omega and Cjw1 and vibriophage KVP40 (2004), J. Biol. Chem., 279, 26358-26369.
[Martins 2004] Martins, A.; Shuman, S. Characterization of a baculovirus enzyme with RNA ligase, polynucleotide 5'-Kinase, and polynucleotide 3'-phosphatase activities (2004), J. Biol. Chem., 279, 18220-18231.
[Blondal 2005] Blondal, T.; Hjorleifsdottir, S.; Aevarsson, A.; Fridjonsson, O.H.; Skirnisdottir, S.; Wheat, J.O.; Hermannsdottir, A.G.; Hreggvidsson, G.O.; Smith, A.V.; Kristjansson, J.K. Characterization of a 5'-polynucleotide kinase/3'-phosphatase from bacteriophage RM378 (2005), J. Biol. Chem., 280, 5188-5194.
[Freschauf 2009] Freschauf, G.K.; Karimi-Busheri, F.; Ulaczyk-Lesanko, A.; Mereniuk, T.R.; Ahrens, A.; Koshy, J.M.; Rasouli-Nia, A.; Pasarj, P.; Holmes, C.F.; Rininsland, F.; Hall, D.G.; Weinfeld, M. Identification of a small molecule inhibitor of the human DNA repair enzyme polynucleotide kinase/phosphatase (2009), Cancer Res., 69, 7739-7746.
[Jain 2009] Jain, R.; Shuman, S. Characterization of a thermostable archaeal polynucleotide kinase homologous to human Clp1 (2009), RNA, 15, 923-931.
[Weinfeld 2011] Weinfeld, M.; Mani, R.S.; Abdou, I.; Aceytuno, R.D.; Glover, J.N. Tidying up loose ends: the role of polynucleotide kinase/phosphatase in DNA strand break repair (2011), Trends Biochem. Sci., 36, 262-271.
[Strazdaite-Zieliene 2014] Strazdaite-Zieliene, Z.; Zajanckauskaite, A.; Kaliniene, L.; Meskys, R.; Truncaite, L. A mutation in the gene for polynucleotide kinase of bacteriophage T4 K10 affects mRNA processing (2014), Arch. Virol., 159, 327-331.
[Das 2014] Das, U.; Wang, L.K.; Smith, P.; Munir, A.; Shuman, S. Structures of bacterial polynucleotide kinase in a Michaelis complex with nucleoside triphosphate (NTP)-Mg2+ and 5-OH RNA and a mixed substrate-product complex with NTP-Mg2+ and a 5-phosphorylated oligonucleotide (2014), J. Bacteriol., 196, 4285-4292.
[Dikfidan 2014] Dikfidan, A.; Loll, B.; Zeymer, C.; Magler, I.; Clausen, T.; Meinhart, A. RNA specificity and regulation of catalysis in the eukaryotic polynucleotide kinase Clp1 (2014), Mol. Cell, 54, 975-986.
[Castle 2013] Castle, C.; Sardana, R.; Dandekar, V.; Borgianini, V.; Johnson, A.; Denicourt, C. Las1 interacts with Grc3 polynucleotide kinase and is required for ribosome synthesis in Saccharomyces cerevisiae (2013), Nucleic Acids Res., 41, 1135-1150.
[Munir 2017] Munir, A.; Shuman, S. Characterization of Runella slithyformis HD-Pnk, a bifunctional DNA/RNA end-healing enzyme composed of an N-terminal 2,3-phosphoesterase HD domain and a C-terminal 5'-OH polynucleotide kinase domain (2017), J. Bacteriol., 199, e00739-16 .